Putative role of PfSR25 in activation of Ca2+ signaling and stress survival

Organism: Plasmodium falciparum 3D7
Source: Malaria Parasite Metabolic Pathways (MPMP)

Category: Physiology > Other functional processes

Roles in the map and the genes that fill them:
- CDPK1 (EC 2.7.11.1): PF3D7_0217500 (Calcium-dependent protein kinases; CDPK1)
- PfSR25: PF3D7_0713400 (GPCR-like receptor sr25; serpentine receptor SR25)
- PKB (EC 2.7.11.1): PF3D7_1246900 (RAC-beta serine/threonine protein kinase)
- PLC (EC 3.1.4.11): PF3D7_1013500 (phosphoinositide-specific phospholipase C)
- SERCA (EC 3.6.3.8): PF3D7_0106300 (calcium-transporting ATPase, ATP6)
